Formation, Formation of hemoglobin adducts
Key event 118, AOP-Wiki

Level of organisation: Cellular
Cell type: eukaryotic cell
Component: process hemoglobin biosynthetic process (GO:0042541), object xenobiotic (CHEBI:35703), action increased
Component: process hemoglobin binding (GO:0030492), action increased
Upstream events: N/A, Parent compound is converted to the reactive metabolite and forms free radicals leading to oxidation of heme iron(II) in hemoglobin to iron(III)

Part of:
- Oxidation of iron in hemoglobin leading to hematotoxicity (AOP 31, as key event)